Organism: Homo sapiens
Source: TFcensus, tissue

Members (19):
- CREBL2, CREM, EGR1, ETV5, GATA6, HOXA5, HOXB2, HOXC6, IRF2, MEIS1, NR4A2, NR4A3, PBX3, PEG3, PLAGL1, SREBF1, TBX3, ZIM2, ZNF331

Category: adrenal.gland